Amyloid-beta protein 40/42 complex
Organism: Homo sapiens
Complex Portal accession: CPX-1062
Also called: beta-amyloid protein 40/42 heterodimer; beta-amyloid protein 40/42 complex; beta-amyloid-40/42 complex; beta amyloid protein 40/42 complex; amyloid-beta-40/42 complex; amyloid beta protein 40/42 complex; amyloid-beta protein 40/42 heterodimer; amyloid-beta-40/42 heterodimer; amyloid beta protein 40/42 heterodimer; beta-amyloid-40/42 heterodimer; beta amyloid protein 40/42 heterodimer; Abeta protein 40/42 complex
Assembly: Heterodimer

Protein complex involved in modulation of signaling and synaptic function in the brain, predominantly in the cerebral cortex and hippocampus. May have a role in depressing synaptic activity thus preventing excitotoxicity. Influences synaptic plasticity through various receptors, including NMDAR, mGluR and alpha7 nicotinic acetylcholine receptors (CPX-236). Mediates dendritic spine loss leading to decreased synapse density, inhibition of long-term potentiation (LTP), enhancement of long-term depression (LTD), excessive calcium influx and mitochondrial impairment. May affect metal ion homeostasis by chelating synaptic copper, zinc or iron ions. Mostly found in the extracellular space with a small proportion occurring as membrane-bound species. Dimers and oligomers (CPX-1120) of soluble amyloid-beta peptides are the main pathogenic species linked to Alzheimer's disease. Insoluble fibrils and plaques form during the latter stages of the disease. Chaperones, such as alphaB-crystallins or clusterin (P10909), bind to misfolded oligomeric species and form long-lived complexes, thereby preventing both their further growth into fibrils and their dissociation into synaptotoxic dimers. Amyloid-beta peptide may act as transcription factor for its own precursor protein APP and its cleavage enzyme BACE1 (P56817) initiating a positive feedback mechanism that ultimately leads to amyloidogenesis and Alzheimer's disease.

Properties: Amyloid-beta protein 40/42 dimers are the smallest synaptotoxic species of the amyloid beta A4 protein and are inherently less thermodynamically stable than their oligomeric forms. Form anti-parallel beta-sheets.

Gene Ontology: metal ion binding (GO:0046872); negative regulation of long-term synaptic potentiation (GO:1900272); negative regulation of dendritic spine maintenance (GO:1902951); positive regulation of long term synaptic depression (GO:1900454); amyloid-beta complex (GO:0106003); extracellular space (GO:0005615); plasma membrane (GO:0005886)

Components:
APP processed chain (Amyloid-beta precursor protein, UniProt P05067-PRO_0000000092), 1 copy
APP processed chain (Amyloid-beta precursor protein, UniProt P05067-PRO_0000000093), 1 copy

Disease: Alzheimers disease [MONDO:0004975]: a progressive, neurodegenerative disease characterized by loss of function and death of nerve cells in several areas of the brain leading to loss of cognitive function such as memory and language, starting in late middle age or in old age. Marked histologically by the degeneration of brain neurons especially in the cerebral cortex and by the presence of neurofibrillary tangles and plaques containing beta-amyloid.
PDB structures: 2mgt
Evidence: biological system reconstruction evidence based on paralogy evidence used in manual assertion (ECO:0005546)
References: PMID 26719327, PMID 23106396, PMID 26898943, PMID 18568035, PMID 28197076